MNXR113966: tRNA (N6-dimethylallyladenosine):sulfur-donor,S-adenosyl-L-methionine C2-methylthiotransferase

Reaction: S-adenosyl-L-homocysteine (MNXM1102167) + 5'-deoxyadenosine (MNXM1103313) + 2-Methylthio-N6-dimethylallyladenine in tRNA (MNXM147734) + L-methionine (MNXM738804) = 2 S-adenosyl-L-methionine (MNXM1363767) + Sulfur donor (MNXM4111) + tRNA containing 6-isopentenyladenosine (MNXM741487)
Not balanced or not checked.
Compounds:
- S-adenosyl-L-homocysteine (MNXM1102167; chebi:57856), C14H20N6O5S, charge 0, SMILES NC1=NC=NC2=C1N=CN2[C@@H]1O[C@H](CSCC[C@H]([NH3+])C(=O)[O-])[C@@H](O)[C@H]1O
- 5'-deoxyadenosine (MNXM1103313; chebi:17319), C10H13N5O3, charge 0, SMILES C[C@H]1O[C@@H](N2C=NC3=C2N=CN=C3N)[C@H](O)[C@@H]1O
- 2-Methylthio-N6-dimethylallyladenine in tRNA (MNXM147734; keggC:C20753), C26H40N5O19P3S*2, charge 0, SMILES [*][C@@H]1O[C@H](COP(=O)(O)O[C@H]2[C@@H](O)[C@H](N3C=NC4=C(NCC=C(C)C)N=C(SC)N=C43)O[C@@H]2COP(=O)(O)O[C@H]2[C@@H](O)[C@H]([*])O[C@@H]2COP(=O)(O)O)[C@@H](O)[C@H]1O
- L-methionine (MNXM738804; chebi:57844), C5H11NO2S, charge 0, SMILES CSCC[C@H]([NH3+])C(=O)[O-]
- S-adenosyl-L-methionine (MNXM1363767; chebi:59789), C15H23N6O5S, charge 1, SMILES C[S+](CC[C@H]([NH3+])C(=O)[O-])C[C@H]1O[C@@H](N2C=NC3=C2N=CN=C3N)[C@H](O)[C@@H]1O
- Sulfur donor (MNXM4111; chebi:80867)
- tRNA containing 6-isopentenyladenosine (MNXM741487; keggC:C04432), C25H38N5O19P3*2, charge 0, SMILES [*][C@@H]1O[C@H](COP(=O)(O)O[C@H]2[C@@H](O)[C@H](N3C=NC4=C(NCC=C(C)C)N=CN=C43)O[C@@H]2COP(=O)(O)O[C@H]2[C@@H](O)[C@H]([*])O[C@@H]2COP(=O)(O)O)[C@@H](O)[C@H]1O
EC numbers: 2.8.4.3 (tRNA-2-methylthio-N(6)-dimethylallyladenosine synthase)

The same reaction in each source database:
- KEGG R10645 (tRNA (N6-dimethylallyladenosine):sulfur-donor,S-adenosyl-L-methionine C2-methylthiotransferase): tRNA containing 6-isopentenyladenosine + Sulfur donor + 2 S-Adenosyl-L-methionine <=> 2-Methylthio-N6-dimethylallyladenine in tRNA + S-Adenosyl-L-homocysteine + L-Methionine + 5'-Deoxyadenosine
